cinnamaldehyde
Helicoverpa armigera, Comparative Toxicogenomics Database, MeSH C012843

Cinnamaldehyde results in increased activity of protein:
- TRPA1 (PMID 25827167)
